Curated chemical-gene interactions, Comparative Toxicogenomics Database
Organism: Mus musculus

Effects on cell and tissue processes:
- the compound inhibits the reaction [Doxorubicin results in increased membrane lipid catabolic process], in Plasma (PMID 19342159)
- the compound inhibits the reaction [Doxorubicin results in increased response to oxidative stress], in Plasma (PMID 19342159)

Compound: N-gamma-glutamylcysteine ethyl ester (MeSH C067744)
